Reactions and enzymes of one metabolic pathway
1. C-terminal [Mycofactocin precursor peptide]-glycyl-3-amino-5-[(4-hydroxyphenyl)methyl]-4,4-dimethylpyrrolidin-2-one + H2O <=> C-terminal [Mycofactocin precursor peptide]-glycine + 3-Amino-5-[(4-hydroxyphenyl)methyl]-4,4-dimethylpyrrolidin-2-one
   enzyme: [mycofactocin precursor peptide] peptidase (EC 3.4.14.14)
   note: natural substrates, generic, protein
   ids: MetaCyc RXN-21240; BRENDA BR53299
2. C-terminal [mycofactocin precursor peptide]-glycyl-3-amino-5-[(4-hydroxyphenyl)methyl]-4,4-dimethylpyrrolidin-2-one + 5'-deoxyadenosine + L-methionine + H+ + oxidized electron carrier = C-terminal [mycofactocin precursor peptide]-glycyl-L-valyl-decarboxylated L-tyrosine + S-adenosyl-L-methionine + reduced two electron carrier
   enzyme: 3-amino-5-[(4-hydroxyphenyl)methyl]-4,4-dimethylpyrrolidin-2-one synthase (EC 4.1.99.26)
   note: natural substrates, generic, protein
   ids: MetaCyc RXN-21241
3. C-terminal [mycofactocin precursor peptide]-glycyl-L-valyl-L-tyrosine + S-adenosyl-L-methionine = C-terminal [mycofactocin precursor peptide]-glycyl-L-valyl-decarboxylated L-tyrosine + CO2 + 5'-deoxyadenosine + L-methionine
   enzyme: [mycofactocin precursor peptide]-tyrosine decarboxylase (EC 1.3.98.7)
   note: natural substrates, generic, protein
   ids: MetaCyc RXN-21239
4. UDP-alpha-D-glucose + PMFT = MFT-1 + UDP + H+
   enzyme:  (EC 2.4.1.M64)
   note: natural substrates
   ids: MetaCyc RXN-21251
5. UDP-alpha-D-glucose + MFT-1 = MFT-2 + UDP + H+
   enzyme:  (EC 2.4.1.M64)
   note: natural substrates
   ids: MetaCyc RXN-21252
6. UDP-alpha-D-glucose + MMFT-2 = MMFT-3 + UDP + H+
   enzyme:  (EC 2.4.1.M64)
   note: natural substrates
   ids: MetaCyc RXN-21254
7. UDP-alpha-D-glucose + MMFT-3 = MMFT-4 + UDP + H+
   enzyme:  (EC 2.4.1.M64)
   note: natural substrates
   ids: MetaCyc RXN-21255
8. UDP-alpha-D-glucose + MMFT-4 = MMFT-5 + UDP + H+
   enzyme:  (EC 2.4.1.M64)
   note: natural substrates
   ids: MetaCyc RXN-21256
9. UDP-alpha-D-glucose + MMFT-5 = MMFT-6 + UDP + H+
   enzyme:  (EC 2.4.1.M64)
   note: natural substrates
   ids: MetaCyc RXN-21257
10. UDP-alpha-D-glucose + MMFT-6 = MMFT-7 + UDP + H+
   enzyme:  (EC 2.4.1.M64)
   note: natural substrates
   ids: MetaCyc RXN-21258
11. UDP-alpha-D-glucose + MMFT-7 = MMFT-8 + UDP + H+
   enzyme:  (EC 2.4.1.M64)
   note: natural substrates
   ids: MetaCyc RXN-21259
12. UDP-alpha-D-glucose + MMFT-8 = MMFT-9 + UDP + H+
   enzyme:  (EC 2.4.1.M64)
   note: natural substrates
   ids: MetaCyc RXN-21260
13. 3-amino-5-[(4-hydroxyphenyl)methyl]-4,4-dimethylpyrrolidin-2-one + O2 = 5-[(4-hydroxyphenyl)methyl]-3-imino-4,4-dimethylpyrrolidin-2-one + H2O2
   enzyme: pre-mycofactocin synthase (EC 1.4.3.26); no enzyme assigned
   note: natural substrates
   ids: MetaCyc RXN-21242; BRENDA BR53169
14. S-adenosyl-L-methionine + MFT-2 = MMFT-2 + S-adenosyl-L-homocysteine + H+
   enzyme:  (EC 2.1.1)
   note: natural substrates
   ids: MetaCyc RXN-21253
15. 5-[(4-hydroxyphenyl)methyl]-3-imino-4,4-dimethylpyrrolidin-2-one + H2O = 5-[(4-hydroxyphenyl)methyl]-4,4-dimethylpyrrolidine-2,3-dione + NH3
   enzyme:  (EC SPONTANEOUS); pre-mycofactocin synthase (EC 1.4.3.26)
   note: natural substrates
   ids: MetaCyc RXN-21243; BRENDA BR53170
Gene names in square brackets are Swiss-Prot proteins with that EC number.

Pathway: mycofactocin biosynthesis (MetaCyc pathway; reactions matched in BKMS-react)